A KEGG ortholog group

This ortholog is endogenous retrovirus group FC1 Env polyprotein.
KEGG ortholog K24612
Symbol: ERVFC1

## Genes in model organisms
- Homo sapiens (human): ERVFC1
- Rattus norvegicus (rat): Ervv-2
